Relations of Homo sapiens oxaloacetate(2-) in HumanCyc, through Pathway Commons
These relations were computed from reaction records, so a cited paper may support only one of the underlying steps.

oxaloacetate(2-) is produced from iminoaspartate.
oxaloacetate(2-) is used to produce IDP(3-); pyruvate [PMID 1935931, 7757881, 14596586, 15551868, 21878618, 23284632 and 3 more].
oxaloacetate(2-) reacts with ITP(4-).